Organism: Homo sapiens

Regulation collected from pathway and interaction resources:
CREB1 (Cyclic AMP-responsive element-binding protein 1) activates [this gene product] [SPIKE; PMID 20864035]
AR (Androgen receptor) regulates transcription of [this gene product] [HTRIdb; PMID 20610535]
HIF1A (Hypoxia-inducible factor 1-alpha) regulates transcription of [this gene product] [HTRIdb; PMID 19828020]
hsa-miR-15a-5p targets the mRNA of [this gene product] [miRecords; PMID 18362358]
hsa-miR-16 targets the mRNA of [this gene product] [miRecords; PMID 18362358]
Binding partners, no direction known: MLH1 [BioGRID, HINT, HPRD, IntAct, Lit-BM-17, SPIKE; PMID 20004149, 10748105, 11292842, 25502805, 33961781, 34591612, 10748159, 17148452, 26496610, 16189514, 19022408]

Intercellular roles and location: intracellular

Target: PMS1
Identifier: P54277
Protein name: PMS1 protein homolog 1